Organism: Homo sapiens

Regulation collected from pathway and interaction resources:
1. AR (Androgen receptor) regulates transcription of [this gene product] [HTRIdb; PMID 20610535]

Intercellular roles and location: intracellular

Target: PTCD2
Identifier: Q8WV60
Protein name: Pentatricopeptide repeat-containing protein 2, mitochondrial